# AMP phosphorylase
EC 2.4.2.57
Class: Transferases > Glycosyltransferases > Pentosyltransferases
Systematic name: AMP:phosphate alpha-D-ribosyl 5'-phosphate-transferase
Also called: AMPpase; nucleoside monophosphate phosphorylase; deoA (gene name)

## Reaction
- (1) AMP + phosphate = adenine + alpha-D-ribose 1,5-bisphosphate
- (2) CMP + phosphate = cytosine + alpha-D-ribose 1,5-bisphosphate
- (3) UMP + phosphate = uracil + alpha-D-ribose 1,5-bisphosphate

## Reactions in KEGG
- AMP + Orthophosphate <=> Adenine + D-Ribose 1,5-bisphosphate (R10836)
- CMP + Orthophosphate <=> Cytosine + D-Ribose 1,5-bisphosphate (R10837)
- UMP + Orthophosphate <=> Uracil + D-Ribose 1,5-bisphosphate (R10838)

## Substrates
- AMP; phosphate; CMP; UMP

## Products
- adenine; alpha-D-ribose 1,5-bisphosphate; cytosine; uracil

## Pathways
- Purine metabolism (map00230)
- Pyrimidine metabolism (map00240)
- Metabolic pathways (map01100)

## Comment
- The enzyme from archaea is involved in AMP metabolism and CO2 fixation through type III RubisCO enzymes. The activity with CMP and UMP requires activation by cAMP [2].

## Orthologs
- AMP phosphorylase (deoA, K18931)

## History
- EC 2.4.2.57 created 2014

## References
- Sato T et al. Archaeal type III RuBisCOs function in a pathway for AMP metabolism. Science 315:1003-6 (2007) PMID:17303759
- Aono R et al. Enzymatic characterization of AMP phosphorylase and ribose-1,5-bisphosphate isomerase functioning in an archaeal AMP metabolic pathway. J Bacteriol 194:6847-55 (2012) PMID:23065974
- Nishitani Y et al. Structure analysis of archaeal AMP phosphorylase reveals two unique modes of dimerization. J Mol Biol 425:2709-21 (2013) PMID:23659790
